Organism: Homo sapiens
Source: miRTarBase
Content: experimentally tested microRNA to target interactions; genes are those of the organism named

Weak evidence from HITS-CLIP, PMID 19536157 (2):
PALS2, PRKX

Weak evidence from HITS-CLIP, PMID 21572407 (1):
CNTNAP5

Weak evidence from HITS-CLIP, PMID 23313552 (1):
RPL24

Weak evidence from HITS-CLIP, PMID 23824327 (7):
- CCL22 (C-C motif chemokine ligand 22)
- SLC27A4 (solute carrier family 27 member 4)
- NBPF14 (NBPF member 14)
- ARNT (aryl hydrocarbon receptor nuclear translocator)
- TAB1 (TGF-beta activated kinase 1 (MAP3K7) binding protein 1)
- RPH3AL (rabphilin 3A like (without C2 domains))
- PRPF6 (pre-mRNA processing factor 6)

Weak evidence from PAR-CLIP, HITS-CLIP, PMID 21572407 (1):
- SLC16A9 (solute carrier family 16 member 9)

Weak evidence from PAR-CLIP, PMID 21572407 (3):
BCL2L15, NBPF10, RBM12B

Weak evidence from PAR-CLIP, PMID 22012620 (2):
- EFNA5 (ephrin A5)
- TMOD2 (tropomodulin 2)

Weak evidence from PAR-CLIP, PMID 22100165 (1):
PRNP

Weak evidence from PAR-CLIP, PMID 22291592 (1):
HERC2

Weak evidence from PAR-CLIP, PMID 23446348 (4):
- MSI2 (musashi RNA binding protein 2)
- USP51 (ubiquitin specific peptidase 51)
- ELOVL5 (ELOVL fatty acid elongase 5)
- MCTS1 (MCTS1 re-initiation and release factor)

Weak evidence from PAR-CLIP, PMID 23592263 (2):
- AGAP1 (ArfGAP with GTPase domain, ankyrin repeat and PH domain 1)
- DGKH (diacylglycerol kinase eta)

microRNA: hsa-miR-4798-3p
